Organism: Streptococcus uberis 0140J
Source: RegPrecise 3
Regulator type: Transcription factor
Regulation mode: repressor
Size: 1 genes in 1 operons
Method: comparative genomics reconstruction; positions are relative to the first gene's start codon

Regulated operons:
- niaX. Site: TACAGGTGTCTTGACACCTGTA at -58 (score 6.3). Genes: niaX (SUB1261): Substrate-specific component NiaX of predicted niacin ECF transporter.

Regulon: NiaR regulon
Biological process: NAD biosynthesis
Effector: Niacin
Regulator family: NiaR
Regulator locus tag: SUB1262
Regulog: NiaR - Streptococcaceae
